Mouse embryonic stem cells undergo Charontosis, a novel programmed cell death pathway dependent upon cathepsins, p53, and EndoG, in response to etoposide treatment
Mouse embryonic stem cells undergo Charontosis, a novel programmed cell death pathway dependent upon cathepsins, p53, and EndoG, in response to etoposide treatment. Elisia D. Tichy, et al. Stem Cell Res. ;10(3):428-441. PMC3924754, F6

Etoposide promotes p53 translocation from the cytoplasm to the nucleus to promote transcription of target genes involved in cell death. This activity is reduced following treatment with pifithrin α (PFα). A portion of p53 remains outside the nucleus and presumably translocates to mitochondria to inactivate pro-survival Bcl-2 family members. Pifithrin μ (PFμ) can reduce p53 association with mitochondria, resulting in protection from death. The mitochondria may release ROS, which can disrupt the lysosomal membrane and cause release of cathepsins, which cleave specific target proteins. P53 may also translocate to the lysosome and result in the release of cathepsins. The activities of several cathepsins are inhibited by zFA and zFF, which reduce ETO-induced PCD. Bafilomycin A1 (BA1) inhibits lysosomal acidification, resulting in decreased cathepsin activity and reduced PCD. Spautin1 can inhibit ubiquitin-specific proteases that can regulate p53, although other targets are known to exist. Finally, EndoG is released from mitochondria to induce DNA fragmentation.

Candidate Homo sapiens genes, from OCR of the figure and alias matching: PARP3, TP53, TUBA1A, PARP10, PARP1, PARP14, PARP12, PARP8, PARP2, PARP6, PARP15, PARP4, TNKS2, TIPARP, PARP9, PARP16, PARP11, TNKS
